OptFlux repository model AraGEM: Arginine drain
Organism: Arabidopsis thaliana
1 reaction.

reaction | equation | compartment | EC | gene rule | PMID
Bc18 | L-Arginyl-tRNA(Arg)_c [cytosol] -> L-Arginine_biomass [biomass] + tRNA(Arg)_c [cytosol] | several | - | - | -